Cyst lineage recovery after ablation
Activation of the EGFR/MAPK pathway drives transdifferentiation of quiescent niche cells to stem cells in the Drosophila testis niche. Leah J Greenspan, et al. eLife. 2022;11:e70810. PMC9038189, F5

(A) In wild type testes, EGF ligands (red circles) are secreted by germ cells and received by cyst lineage cells. The EGFR pathway is repressed in hub cells by the secreted inhibitor Argos (yellow squares), which sequesters EGF ligands, and by intrinsic pathway inhibitors (Sprouty and PTEN). Hub quiescence and identity are maintained. (B) After genetic ablation of all CySCs and early cyst lineage cells, EGF ligands are no longer sequestered by Argos and are received by the hub. The EGFR pathway is activated in hub cells, driving expression of the downstream transcription factor Pointed and its target genes, resulting in hub cell proliferation and conversion to CySCs. As new CySCs are generated, Argos is once again expressed, down-regulating EGFR signaling in the hub.

Text mining of the figure suggests these Drosophila melanogaster genes: Pten, Egfr, ras
Text mining of the figure suggests these Homo sapiens genes: PTEN, EGFR, EGF
Text mining of the figure suggests these Mus musculus genes: Pten, Egfr, ras, Egf
